Sodium Chloride (part 12 of 12)
Homo sapiens, Comparative Toxicogenomics Database, MeSH D012965

- [Sodium Chloride co-treated with pyrogallol 1,3-dimethyl ether] results in decreased expression of and affects the localization of TXNDC17 protein (PMID 38598786)
- [Sodium Chloride co-treated with pyrogallol 1,3-dimethyl ether] results in decreased expression of TXNDC17 protein (PMID 38598786)
- [Sodium Chloride co-treated with Furaldehyde] results in increased expression of TXNDC5 protein (PMID 38598786)
- [Sodium Chloride co-treated with pyrogallol 1,3-dimethyl ether] results in decreased expression of TXNDC5 protein (PMID 38598786)
- [Sodium Chloride co-treated with Furaldehyde] results in increased expression of and affects the localization of TYMP protein (PMID 38598786)
- [Sodium Chloride co-treated with Furaldehyde] results in increased expression of TYMP protein (PMID 38598786)
- [Sodium Chloride co-treated with pyrogallol 1,3-dimethyl ether] results in decreased expression of and affects the localization of TYMP protein (PMID 38598786)
- [Sodium Chloride co-treated with pyrogallol 1,3-dimethyl ether] results in decreased expression of TYMP protein (PMID 38598786)
- [Sodium Chloride co-treated with Furaldehyde] results in decreased expression of and affects the localization of U2AF2 protein (PMID 38598786)
- [Sodium Chloride co-treated with pyrogallol 1,3-dimethyl ether] results in decreased expression of U2AF2 protein (PMID 38598786)
- [Sodium Chloride co-treated with pyrogallol 1,3-dimethyl ether] results in increased expression of and affects the localization of U2AF2 protein (PMID 38598786)
- [Sodium Chloride co-treated with Furaldehyde] results in decreased expression of and affects the localization of UACA protein (PMID 38598786)
- [Sodium Chloride co-treated with pyrogallol 1,3-dimethyl ether] results in decreased expression of and affects the localization of UACA protein (PMID 38598786)
- [Sodium Chloride co-treated with Furaldehyde] results in increased expression of and affects the localization of UBA1 protein (PMID 38598786)
- [Sodium Chloride co-treated with pyrogallol 1,3-dimethyl ether] results in decreased expression of and affects the localization of UBA1 protein (PMID 38598786)
- [Sodium Chloride co-treated with Furaldehyde] results in decreased expression of UBA6 protein (PMID 38598786)
- [Sodium Chloride co-treated with Furaldehyde] results in increased expression of and affects the localization of UBE2K protein (PMID 38598786)
- [Sodium Chloride co-treated with Furaldehyde] results in increased expression of UBE2K protein (PMID 38598786)
- [Sodium Chloride co-treated with pyrogallol 1,3-dimethyl ether] results in decreased expression of UBE2K protein (PMID 38598786)
- [Sodium Chloride co-treated with Furaldehyde] results in increased expression of and affects the localization of UBE2L3 protein (PMID 38598786)
- [Sodium Chloride co-treated with pyrogallol 1,3-dimethyl ether] results in decreased expression of and affects the localization of UBE2L3 protein (PMID 38598786)
- [Sodium Chloride co-treated with pyrogallol 1,3-dimethyl ether] results in decreased expression of UBE2L3 protein (PMID 38598786)
- [Sodium Chloride co-treated with Furaldehyde] results in decreased expression of and affects the localization of UBE2M protein (PMID 38598786)
- [Sodium Chloride co-treated with Furaldehyde] results in increased expression of UBE2N protein (PMID 38598786)
- [Sodium Chloride co-treated with pyrogallol 1,3-dimethyl ether] results in decreased expression of UBE2N protein (PMID 38598786)
- [Sodium Chloride co-treated with Furaldehyde] results in decreased expression of and affects the localization of UBQLN2 protein (PMID 38598786)
- [Sodium Chloride co-treated with pyrogallol 1,3-dimethyl ether] results in increased expression of and affects the localization of UBQLN2 protein (PMID 38598786)
- [Sodium Chloride co-treated with Furaldehyde] results in decreased expression of UBR4 protein (PMID 38598786)
- [Sodium Chloride co-treated with Furaldehyde] results in increased expression of and affects the localization of UBR4 protein (PMID 38598786)
- [Sodium Chloride co-treated with pyrogallol 1,3-dimethyl ether] results in decreased expression of and affects the localization of UBR4 protein (PMID 38598786)
- [Sodium Chloride co-treated with pyrogallol 1,3-dimethyl ether] results in increased expression of UBR4 protein (PMID 38598786)
- [Sodium Chloride co-treated with Furaldehyde] results in increased expression of and affects the localization of UCHL3 protein (PMID 38598786)
- [Sodium Chloride co-treated with pyrogallol 1,3-dimethyl ether] results in decreased expression of and affects the localization of UCHL3 protein (PMID 38598786)
- [Sodium Chloride co-treated with Furaldehyde] results in increased expression of and affects the localization of UGP2 protein (PMID 38598786)
- [Sodium Chloride co-treated with Furaldehyde] results in increased expression of UGP2 protein (PMID 38598786)
- [Sodium Chloride co-treated with pyrogallol 1,3-dimethyl ether] results in decreased expression of UGP2 protein (PMID 38598786)
- [Sodium Chloride co-treated with pyrogallol 1,3-dimethyl ether] results in increased expression of and affects the localization of UGP2 protein (PMID 38598786)
- [Sodium Chloride co-treated with Furaldehyde] results in decreased expression of UNC45A protein (PMID 38598786)
- [Sodium Chloride co-treated with Furaldehyde] results in increased expression of and affects the localization of UNC45A protein (PMID 38598786)
- [Sodium Chloride co-treated with pyrogallol 1,3-dimethyl ether] results in decreased expression of and affects the localization of UNC45A protein (PMID 38598786)
- [Sodium Chloride co-treated with pyrogallol 1,3-dimethyl ether] results in increased expression of UNC45A protein (PMID 38598786)
- [Sodium Chloride co-treated with Furaldehyde] results in decreased expression of and affects the localization of UPF1 protein (PMID 38598786)
- [Sodium Chloride co-treated with pyrogallol 1,3-dimethyl ether] results in increased expression of and affects the localization of UPF1 protein (PMID 38598786)
- [Sodium Chloride co-treated with Furaldehyde] results in increased expression of and affects the localization of UPK3BL1 protein (PMID 38598786)
- [Sodium Chloride co-treated with Furaldehyde] results in increased expression of UPK3BL1 protein (PMID 38598786)
- [Sodium Chloride co-treated with Furaldehyde] results in decreased expression of UPP1 protein (PMID 38598786)
- [Sodium Chloride co-treated with Furaldehyde] results in increased expression of and affects the localization of UPP1 protein (PMID 38598786)
- [Sodium Chloride co-treated with pyrogallol 1,3-dimethyl ether] results in decreased expression of and affects the localization of UPP1 protein (PMID 38598786)
- [Sodium Chloride co-treated with Furaldehyde] results in increased expression of and affects the localization of UQCRC1 protein (PMID 38598786)
- [Sodium Chloride co-treated with Furaldehyde] results in increased expression of and affects the localization of UQCRC2 protein (PMID 38598786)
- [Sodium Chloride co-treated with pyrogallol 1,3-dimethyl ether] results in increased expression of UQCRC2 protein (PMID 38598786)
- [Sodium Chloride co-treated with pyrogallol 1,3-dimethyl ether] results in decreased expression of USO1 protein (PMID 38598786)
- [Sodium Chloride co-treated with Furaldehyde] results in decreased expression of USP5 protein (PMID 38598786)
- [Sodium Chloride co-treated with Furaldehyde] results in increased expression of and affects the localization of USP5 protein (PMID 38598786)
- [Sodium Chloride co-treated with pyrogallol 1,3-dimethyl ether] results in decreased expression of and affects the localization of USP5 protein (PMID 38598786)
- [Sodium Chloride co-treated with pyrogallol 1,3-dimethyl ether] results in increased expression of USP5 protein (PMID 38598786)
- [Sodium Chloride co-treated with Furaldehyde] results in decreased expression of USP9X protein (PMID 38598786)
- [Sodium Chloride co-treated with pyrogallol 1,3-dimethyl ether] results in increased expression of USP9X protein (PMID 38598786)
- [Sodium Chloride co-treated with Furaldehyde] results in decreased expression of and affects the localization of VAMP3 protein (PMID 38598786)
- [Sodium Chloride co-treated with pyrogallol 1,3-dimethyl ether] results in increased expression of and affects the localization of VAMP3 protein (PMID 38598786)
- [Sodium Chloride co-treated with Furaldehyde] results in decreased expression of and affects the localization of VAMP8 protein (PMID 38598786)
- [Sodium Chloride co-treated with pyrogallol 1,3-dimethyl ether] results in increased expression of and affects the localization of VAMP8 protein (PMID 38598786)
- [Sodium Chloride co-treated with Furaldehyde] results in decreased expression of and affects the localization of VANGL1 protein (PMID 38598786)
- [Sodium Chloride co-treated with pyrogallol 1,3-dimethyl ether] results in increased expression of and affects the localization of VANGL1 protein (PMID 38598786)
- [Sodium Chloride co-treated with Furaldehyde] results in increased expression of VAPB protein (PMID 38598786)
- [Sodium Chloride co-treated with pyrogallol 1,3-dimethyl ether] results in decreased expression of VAPB protein (PMID 38598786)
- [Sodium Chloride co-treated with Furaldehyde] results in decreased expression of VARS1 protein (PMID 38598786)
- [Sodium Chloride co-treated with Furaldehyde] results in increased expression of and affects the localization of VARS1 protein (PMID 38598786)
- [Sodium Chloride co-treated with pyrogallol 1,3-dimethyl ether] results in decreased expression of and affects the localization of VARS1 protein (PMID 38598786)
- [Sodium Chloride co-treated with Furaldehyde] results in decreased expression of and affects the localization of VASP protein (PMID 38598786)
- [Sodium Chloride co-treated with pyrogallol 1,3-dimethyl ether] results in increased expression of and affects the localization of VASP protein (PMID 38598786)
- [Sodium Chloride co-treated with Furaldehyde] results in increased expression of and affects the localization of VAT1 protein (PMID 38598786)
- [Sodium Chloride co-treated with Furaldehyde] results in increased expression of VAT1 protein (PMID 38598786)
- [Sodium Chloride co-treated with pyrogallol 1,3-dimethyl ether] results in decreased expression of VAT1 protein (PMID 38598786)
- [Sodium Chloride co-treated with Furaldehyde] results in decreased expression of and affects the localization of VCL protein (PMID 38598786)
- [Sodium Chloride co-treated with Furaldehyde] results in increased expression of VCL protein (PMID 38598786)
- [Sodium Chloride co-treated with pyrogallol 1,3-dimethyl ether] results in decreased expression of VCL protein (PMID 38598786)
- [Sodium Chloride co-treated with pyrogallol 1,3-dimethyl ether] results in increased expression of and affects the localization of VCL protein (PMID 38598786)
- [Sodium Chloride co-treated with Furaldehyde] results in decreased expression of and affects the localization of VCP protein (PMID 38598786)
- [Sodium Chloride co-treated with Furaldehyde] results in increased expression of and affects the localization of VDAC3 protein (PMID 38598786)
- 4-(5-benzo(1,3)dioxol-5-yl-4-pyridin-2-yl-1H-imidazol-2-yl)benzamide promotes the reaction [PD 173074 inhibits the reaction [Sodium Chloride results in increased expression of VEGFA mRNA]] (PMID 26800359)
- PD 173074 inhibits the reaction [Sodium Chloride results in increased expression of VEGFA mRNA] (PMID 26800359)
- [Sodium Chloride co-treated with Furaldehyde] results in increased expression of and affects the localization of VIM protein (PMID 38598786)
- [Sodium Chloride co-treated with Furaldehyde] results in increased expression of VIM protein (PMID 38598786)
- [Sodium Chloride co-treated with pyrogallol 1,3-dimethyl ether] results in decreased expression of VIM protein (PMID 38598786)
- [Sodium Chloride co-treated with Furaldehyde] results in decreased expression of VPS35 protein (PMID 38598786)
- [Sodium Chloride co-treated with Furaldehyde] results in increased expression of and affects the localization of VPS35 protein (PMID 38598786)
- [Sodium Chloride co-treated with pyrogallol 1,3-dimethyl ether] results in decreased expression of and affects the localization of VPS35 protein (PMID 38598786)
- [Sodium Chloride co-treated with pyrogallol 1,3-dimethyl ether] results in decreased expression of and affects the localization of VWA5A protein (PMID 38598786)
- [Sodium Chloride co-treated with Furaldehyde] results in increased expression of and affects the localization of WARS1 protein (PMID 38598786)
- [Sodium Chloride co-treated with Furaldehyde] results in decreased expression of WDR1 protein (PMID 38598786)
- [Sodium Chloride co-treated with Furaldehyde] results in increased expression of and affects the localization of WDR1 protein (PMID 38598786)
- [Sodium Chloride co-treated with pyrogallol 1,3-dimethyl ether] results in decreased expression of and affects the localization of WDR1 protein (PMID 38598786)
- [Sodium Chloride co-treated with pyrogallol 1,3-dimethyl ether] results in increased expression of WDR1 protein (PMID 38598786)
- [Sodium Chloride co-treated with Furaldehyde] results in decreased expression of and affects the localization of WDR44 protein (PMID 38598786)
- [Sodium Chloride co-treated with pyrogallol 1,3-dimethyl ether] results in increased expression of and affects the localization of WDR44 protein (PMID 38598786)
- [Sodium Chloride co-treated with Furaldehyde] results in decreased expression of XPO1 protein (PMID 38598786)
- [Sodium Chloride co-treated with pyrogallol 1,3-dimethyl ether] results in decreased expression of and affects the localization of XPO1 protein (PMID 38598786)
- [Sodium Chloride co-treated with Furaldehyde] results in decreased expression of XRCC5 protein (PMID 38598786)
- [Sodium Chloride co-treated with Furaldehyde] results in increased expression of and affects the localization of XRCC5 protein (PMID 38598786)
- [Sodium Chloride co-treated with pyrogallol 1,3-dimethyl ether] results in decreased expression of and affects the localization of XRCC5 protein (PMID 38598786)
- [Sodium Chloride co-treated with Furaldehyde] results in decreased expression of and affects the localization of YAP1 protein (PMID 38598786)
- [Sodium Chloride co-treated with pyrogallol 1,3-dimethyl ether] results in increased expression of and affects the localization of YAP1 protein (PMID 38598786)
- [Sodium Chloride co-treated with Furaldehyde] results in decreased expression of YARS1 protein (PMID 38598786)
- [Sodium Chloride co-treated with Furaldehyde] results in increased expression of and affects the localization of YARS1 protein (PMID 38598786)
- [Sodium Chloride co-treated with pyrogallol 1,3-dimethyl ether] results in decreased expression of and affects the localization of YARS1 protein (PMID 38598786)
- [Sodium Chloride co-treated with Furaldehyde] results in decreased expression of and affects the localization of YBX3 protein (PMID 38598786)
- [Sodium Chloride co-treated with Furaldehyde] results in increased expression of YBX3 protein (PMID 38598786)
- [Sodium Chloride co-treated with pyrogallol 1,3-dimethyl ether] results in decreased expression of YBX3 protein (PMID 38598786)
- [Sodium Chloride co-treated with pyrogallol 1,3-dimethyl ether] results in increased expression of and affects the localization of YBX3 protein (PMID 38598786)
- [Sodium Chloride co-treated with Furaldehyde] results in decreased expression of and affects the localization of YES1 protein (PMID 38598786)
- [Sodium Chloride co-treated with pyrogallol 1,3-dimethyl ether] results in increased expression of and affects the localization of YES1 protein (PMID 38598786)
- [Sodium Chloride co-treated with Furaldehyde] results in decreased expression of and affects the localization of YTHDF2 protein (PMID 38598786)
- [Sodium Chloride co-treated with pyrogallol 1,3-dimethyl ether] results in increased expression of and affects the localization of YTHDF2 protein (PMID 38598786)
- [Sodium Chloride co-treated with Furaldehyde] results in increased expression of YWHAE protein (PMID 38598786)
- [Sodium Chloride co-treated with pyrogallol 1,3-dimethyl ether] results in decreased expression of YWHAE protein (PMID 38598786)
- [Sodium Chloride co-treated with Furaldehyde] results in increased expression of and affects the localization of YWHAG protein (PMID 38598786)
- [Sodium Chloride co-treated with Furaldehyde] results in increased expression of YWHAG protein (PMID 38598786)
- [Sodium Chloride co-treated with pyrogallol 1,3-dimethyl ether] results in decreased expression of and affects the localization of YWHAG protein (PMID 38598786)
- [Sodium Chloride co-treated with pyrogallol 1,3-dimethyl ether] results in decreased expression of YWHAG protein (PMID 38598786)
- [Sodium Chloride co-treated with Furaldehyde] results in increased expression of and affects the localization of YWHAH protein (PMID 38598786)
- [Sodium Chloride co-treated with Furaldehyde] results in increased expression of YWHAH protein (PMID 38598786)
- [Sodium Chloride co-treated with pyrogallol 1,3-dimethyl ether] results in decreased expression of and affects the localization of YWHAH protein (PMID 38598786)
- [Sodium Chloride co-treated with pyrogallol 1,3-dimethyl ether] results in decreased expression of YWHAH protein (PMID 38598786)
- [Sodium Chloride co-treated with Furaldehyde] results in increased expression of and affects the localization of YWHAQ protein (PMID 38598786)
- [Sodium Chloride co-treated with pyrogallol 1,3-dimethyl ether] results in decreased expression of and affects the localization of YWHAQ protein (PMID 38598786)
- [Sodium Chloride co-treated with Furaldehyde] results in increased expression of and affects the localization of YWHAZ protein (PMID 38598786)
- [Sodium Chloride co-treated with Furaldehyde] results in increased expression of YWHAZ protein (PMID 38598786)
- [Sodium Chloride co-treated with pyrogallol 1,3-dimethyl ether] results in decreased expression of and affects the localization of YWHAZ protein (PMID 38598786)
- [Sodium Chloride co-treated with pyrogallol 1,3-dimethyl ether] results in decreased expression of YWHAZ protein (PMID 38598786)
- [Sodium Chloride co-treated with pyrogallol 1,3-dimethyl ether] results in decreased expression of and affects the localization of ZC3HAV1 protein (PMID 38598786)
- [Sodium Chloride co-treated with Furaldehyde] results in decreased expression of and affects the localization of ZDHHC5 protein (PMID 38598786)
- [Sodium Chloride co-treated with pyrogallol 1,3-dimethyl ether] results in increased expression of and affects the localization of ZDHHC5 protein (PMID 38598786)
- [Sodium Chloride co-treated with Furaldehyde] results in decreased expression of ZNF185 protein (PMID 38598786)
- [Sodium Chloride co-treated with pyrogallol 1,3-dimethyl ether] results in decreased expression of and affects the localization of ZNF185 protein (PMID 38598786)
- [Sodium Chloride co-treated with pyrogallol 1,3-dimethyl ether] results in increased expression of ZNF185 protein (PMID 38598786)
- [Sodium Chloride co-treated with Furaldehyde] results in decreased expression of and affects the localization of ZYX protein (PMID 38598786)
- [Sodium Chloride co-treated with Furaldehyde] results in increased expression of ZYX protein (PMID 38598786)
- [Sodium Chloride co-treated with pyrogallol 1,3-dimethyl ether] results in decreased expression of ZYX protein (PMID 38598786)
- [Sodium Chloride co-treated with pyrogallol 1,3-dimethyl ether] results in increased expression of and affects the localization of ZYX protein (PMID 38598786)

Effects on cell and tissue processes:
- Sodium Chloride affects the reaction [tri-o-cresyl phosphate results in increased autophagosome assembly], in Neurons, Cell Line, Tumor (PMID 33617914)
- Sodium Chloride affects the reaction [tri-o-cresyl phosphate results in increased autophagy], in Neurons, Cell Line, Tumor (PMID 33617914)
- Butyrates promotes the reaction [Sodium Chloride results in increased cell differentiation], in HT29 Cells (PMID 11520601)
- Butyrates promotes the reaction [Sodium Chloride results in increased cell differentiation], in Pancreas, Cell Line, Tumor (PMID 11520601)
- Butyrates promotes the reaction [Sodium Chloride results in increased cell differentiation], in K562 Cells (PMID 11520601)
- Quercetin inhibits the reaction [Sodium Chloride results in increased cell differentiation], in Pancreas, Cell Line, Tumor (PMID 11520601)
- Quercetin inhibits the reaction [Sodium Chloride results in increased cell differentiation], in HT29 Cells (PMID 11520601)
- SB 203580 inhibits the reaction [Sodium Chloride results in increased cell differentiation], in Pancreas, Cell Line, Tumor (PMID 11520601)
- Sodium Chloride promotes the reaction [Butyrates results in increased cell differentiation], in HT29 Cells (PMID 11520601)
- Sodium Chloride promotes the reaction [Butyrates results in increased cell differentiation], in Pancreas, Cell Line, Tumor (PMID 11520601)
- Sodium Chloride promotes the reaction [Butyrates results in increased cell differentiation], in K562 Cells (PMID 11520601)
- Sodium Chloride results in increased cell differentiation, in HT29 Cells (PMID 11520601)
- Sodium Chloride results in increased cell differentiation, in Pancreas, Cell Line, Tumor (PMID 11520601)
- Sodium Chloride results in increased cell differentiation, in K562 Cells (PMID 11520601)
- Sodium Chloride results in decreased cell population proliferation, in Retinal Pigment Epithelium, Cells, Cultured (PMID 26800359)
- puerarin inhibits the reaction [Sodium Chloride results in decreased cell redox homeostasis], in Epithelium, Corneal, Cell Line, Transformed (PMID 37865300)
- SIRT1 protein promotes the reaction [puerarin inhibits the reaction [Sodium Chloride results in decreased cell redox homeostasis]], in Epithelium, Corneal, Cell Line, Transformed (PMID 37865300)
- Sodium Chloride results in decreased cell redox homeostasis, in Epithelium, Corneal, Cell Line, Transformed (PMID 37865300)
- Sodium Chloride affects the reaction [tri-o-cresyl phosphate results in decreased cellular metabolic process], in Neurons, Cell Line, Tumor (PMID 33617914)
- 1,2-bis(2-aminophenoxy)ethane N,N,N',N'-tetraacetic acid acetoxymethyl ester inhibits the reaction [[Sodium Chloride deficiency results in increased chloride transmembrane transport] which results in increased cell volume homeostasis], in Hepatocytes, Cells, Cultured (PMID 10952234)
- 5-nitro-2-(3-phenylpropylamino)benzoic acid inhibits the reaction [[Sodium Chloride deficiency results in increased chloride transmembrane transport] which results in increased cell volume homeostasis], in Hepatocytes, Cells, Cultured (PMID 10952234)
- Adenosine Triphosphate deficiency inhibits the reaction [[Sodium Chloride deficiency results in increased chloride transmembrane transport] which results in increased cell volume homeostasis], in Hepatocytes, Cells, Cultured (PMID 10952234)
- [Sodium Chloride deficiency results in increased chloride transmembrane transport] which results in increased cell volume homeostasis, in Hepatocytes, Cells, Cultured (PMID 10952234)
- Suramin inhibits the reaction [[Sodium Chloride deficiency results in increased chloride transmembrane transport] which results in increased cell volume homeostasis], in Hepatocytes, Cells, Cultured (PMID 10952234)
- 1,2-bis(2-aminophenoxy)ethane N,N,N',N'-tetraacetic acid acetoxymethyl ester inhibits the reaction [Sodium Chloride deficiency results in increased chloride transmembrane transport], in Hepatocytes, Cells, Cultured (PMID 10952234)
- 5-nitro-2-(3-phenylpropylamino)benzoic acid inhibits the reaction [Sodium Chloride deficiency results in increased chloride transmembrane transport], in Hepatocytes, Cells, Cultured (PMID 10952234)
- Adenosine Triphosphate deficiency inhibits the reaction [Sodium Chloride deficiency results in increased chloride transmembrane transport], in Hepatocytes, Cells, Cultured (PMID 10952234)
- Sodium Chloride deficiency results in increased chloride transmembrane transport, in Hepatocytes, Cells, Cultured (PMID 10952234)
- Suramin inhibits the reaction [Sodium Chloride deficiency results in increased chloride transmembrane transport], in Hepatocytes, Cells, Cultured (PMID 10952234)
- [[MPO protein co-treated with Hydrogen Peroxide co-treated with Sodium Chloride] results in increased oxidation of APOA1 protein] which results in decreased cholesterol efflux, in RAW 264.7 Cells (PMID 33861588)
- [Sodium Chloride results in increased positive regulation of angiogenesis] which results in increased endothelial tube morphogenesis, in Human Umbilical Vein Endothelial Cells (PMID 23634900)
- Sodium Chloride affects the reaction [tri-o-cresyl phosphate affects mitochondrion organization], in Neurons, Cell Line, Tumor, Mitochondria (PMID 33617914)
- Bumetanide inhibits the reaction [Sodium Chloride deficiency results in increased monoatomic ion transport], in Erythrocytes, Cells, Cultured (PMID 3826359)
- Furosemide inhibits the reaction [Sodium Chloride deficiency results in increased monoatomic ion transport], in Erythrocytes, Cells, Cultured (PMID 3826359)
- Sodium Chloride deficiency results in increased monoatomic ion transport, in Erythrocytes, Cells, Cultured (PMID 3826359)
- sodium nitrate inhibits the reaction [Sodium Chloride deficiency results in increased monoatomic ion transport], in Erythrocytes, Cells, Cultured (PMID 3826359)
- Sodium Chloride affects the reaction [tri-o-cresyl phosphate results in decreased neuron projection development], in Neurons, Cell Line, Tumor (PMID 33617914)
- Sodium Chloride results in increased positive regulation of angiogenesis, in Bronchioles, Epithelial Cells, Cell Line (PMID 23634900)
- puerarin inhibits the reaction [Sodium Chloride results in increased positive regulation of apoptotic process], in Epithelium, Corneal, Cell Line, Transformed (PMID 37865300)
- SIRT1 protein promotes the reaction [puerarin inhibits the reaction [Sodium Chloride results in increased positive regulation of apoptotic process]], in Epithelium, Corneal, Cell Line, Transformed (PMID 37865300)
- Sodium Chloride results in increased positive regulation of apoptotic process, in Epithelium, Corneal, Cell Line, Transformed (PMID 37865300)
- puerarin inhibits the reaction [Sodium Chloride results in increased positive regulation of cell death], in Epithelium, Corneal, Cell Line, Transformed (PMID 37865300)
- SIRT1 protein promotes the reaction [puerarin inhibits the reaction [Sodium Chloride results in increased positive regulation of cell death]], in Epithelium, Corneal, Cell Line, Transformed (PMID 37865300)
- Sodium Chloride results in increased positive regulation of cell death, in Epithelium, Corneal, Cell Line, Transformed (PMID 37865300)
- 1,2-bis(2-aminophenoxy)ethane N,N,N',N'-tetraacetic acid acetoxymethyl ester inhibits the reaction [Sodium Chloride deficiency results in increased positive regulation of cell volume], in Hepatocytes, Cells, Cultured (PMID 10952234)
- 1,2-bis(2-aminophenoxy)ethane N,N,N',N'-tetraacetic acid acetoxymethyl ester inhibits the reaction [[Sodium Chloride deficiency results in increased positive regulation of cell volume] which results in increased secretion of Adenosine Triphosphate], in Hepatocytes, Cells, Cultured (PMID 10952234)
- Sodium Chloride deficiency results in increased positive regulation of cell volume, in Hepatocytes, Cells, Cultured (PMID 10952234)
- [Sodium Chloride deficiency results in increased positive regulation of cell volume] which results in increased secretion of Adenosine Triphosphate, in Hepatocytes, Cells, Cultured (PMID 10952234)
- Sodium Chloride affects positive regulation of DNA binding (PMID 9879984)
- puerarin inhibits the reaction [Sodium Chloride results in increased positive regulation of reactive oxygen species biosynthetic process], in Epithelium, Corneal, Cell Line, Transformed (PMID 37865300)
- SIRT1 protein promotes the reaction [puerarin inhibits the reaction [Sodium Chloride results in increased positive regulation of reactive oxygen species biosynthetic process]], in Epithelium, Corneal, Cell Line, Transformed (PMID 37865300)
- Sodium Chloride results in increased positive regulation of reactive oxygen species biosynthetic process, in Epithelium, Corneal, Cell Line, Transformed (PMID 37865300)
- Sodium Chloride affects the reaction [[tri-o-cresyl phosphate affects reactive oxygen species metabolic process] which results in increased abundance of Reactive Oxygen Species], in Neurons, Cell Line, Tumor (PMID 33617914)
- Sodium Chloride deficiency results in increased regulation of cell size, in Erythrocytes, Cells, Cultured (PMID 3826359)
- Sodium Chloride affects the reaction [tri-o-cresyl phosphate affects regulation of mitochondrial membrane potential], in Neurons, Cell Line, Tumor (PMID 33617914)
- Sodium Chloride results in increased renal sodium excretion, in Kidney (PMID 7837211)
